Reaction: NAD+ + 6-Hydroxycyclohex-1-enecarbonyl-CoA <-> NADH + H+ + 6-Ketoxycyclohex-1-ene-1-carboxyl-CoA (SABIO-RK)